Relations of Homo sapiens TBILA in Comparative Toxicogenomics Database, through Pathway Commons

TBILA is affected by S-(1,2-dichlorovinyl)-L-cysteine [PMID 35811015]; lipopolysaccharide [PMID 35811015]; sodium arsenite [PMID 34032870].